Organism: Corynebacterium glutamicum (strain ATCC 13032 / DSM 20300 / JCM 1318 / BCRC 11384 / CCUG 27702 / LMG 3730 / NBRC 12168 / NCIMB 10025 / NRRL B-2784 / 534)

Sub-pathway: 1-deoxy-D-xylulose 5-phosphate from D-glyceraldehyde 3-phosphate and pyruvate
Step 1 of 1: 1-deoxy-D-xylulose-5-phosphate synthase, gene dxs (Cgl1902), UniProt Q8NPB2, EC 2.2.1.7
  D-glyceraldehyde 3-phosphate + pyruvate + H(+) = 1-deoxy-D-xylulose 5-phosphate + CO2 [RHEA:12605]
  Cofactors: Mg(2+), thiamine diphosphate
  Function: Catalyzes the acyloin condensation reaction between C atoms 2 and 3 of pyruvate and glyceraldehyde 3-phosphate to yield 1-deoxy-D-xylulose-5-phosphate (DXP).
  Evidence for the pathway: by sequence model

Pathway: 1-deoxy-D-xylulose 5-phosphate biosynthesis (metabolic intermediate biosynthesis) in Corynebacterium glutamicum (strain ATCC 13032 / DSM 20300 / JCM 1318 / BCRC 11384 / CCUG 27702 / LMG 3730 / NBRC 12168 / NCIMB 10025 / NRRL B-2784 / 534).
